MNXR129628: beta-lactamase

Reaction: cefprozil (MNXM736492) + H2O (WATER) = Substituted beta-amino acid (MNXM740674)
Not balanced or not checked.
Compounds:
- cefprozil (MNXM736492; chebi:3506), C18H19N3O5S, charge 0, SMILES CC=CC1=C(C(=O)O)N2C(=O)[C@@H](NC(=O)[C@H](N)C3=CC=C(O)C=C3)[C@H]2SC1
- H2O (WATER; mnx:WATER), H2O, charge 0, SMILES [H]O[H]
- Substituted beta-amino acid (MNXM740674; sabiorkM:6865)
EC numbers: 3.5.2.6 (beta-lactamase)

The same reaction in each source database:
- SABIO-RK 10338: H2O + Cefprozil = Substituted beta-amino acid
